Botulinum Toxins
Sus scrofa, Comparative Toxicogenomics Database, MeSH D001905

Effects on cell and tissue processes:
- Botulinum Toxins results in decreased cell population proliferation, in Urinary Bladder, Sensory Receptor Cells (PMID 26580655)
